Phosphatidylethanolamine biosynthesis in Escherichia coli O127:H6 (strain E2348/69 / EPEC)

Class: Phospholipid metabolism

Sub-pathway: phosphatidylethanolamine from CDP-diacylglycerol
Step 2 of 2: Phosphatidylserine decarboxylase proenzyme, gene psd (E2348C_4486), UniProt B7UPY0, EC 4.1.1.65
  a 1,2-diacyl-sn-glycero-3-phospho-L-serine + H(+) = a 1,2-diacyl-sn-glycero-3-phosphoethanolamine + CO2 [RHEA:20828]
  Cofactors: pyruvate
  Location: Cell membrane; Peripheral membrane protein
  Function: Catalyzes the formation of phosphatidylethanolamine (PtdEtn) from phosphatidylserine (PtdSer).
  Evidence for the pathway: by sequence model
